Pathway figure: Mechanism of HSV evades host immune responses
Paper: Oncolytic herpes simplex virus and immunotherapy. Wenqing Ma, et al. BMC Immunol. 2018;19:40. PMC6299639, F2
Candidate Homo sapiens genes, from OCR of the figure and alias matching: C3, TLR3, TLR2, TRAF6, MYD88, C5, RNASEL, RNASE1, MAVS, STAT1, EIF2A, TRAF3, TBK1, IRF3, IFI16

Caption: Mechanism of HSV evades host immune responses. HSV expresses genes which evade host immune surveillance via inactive immune regulation factor involved in the antiviral inmate immunity pathway, such the TLR signaling pathway, RLR signaling pathway and the DNA sensor signaling pathway
